# VPS16
Type: protein
Organism: Homo sapiens
Identifier: Q9H269
Protein name: Vacuolar protein sorting-associated protein 16 homolog

Curated causal relations that act on it:
- FUS (RNA-binding protein FUS) represses the expression of VPS16 by post transcriptional regulation (indirect).
  Evidence (PMID 28515487; Mus musculus, spinal cord): This conclusion is also supported by the analysis of alternative splicing events in hFUS+/+; Smn+/− mice. As shown in Fig. 6b, the splicing of Dusp22, Mphosph9, Adarb1, hnRNP A2/B1, Gria4, Vps16, Atxn2 and Agrin, which are significantly affected in hFUS+/+ mice, is not further modified by SMN decrease